Unsaturated fatty acid
KEGG compound C22969

Properties
  Formula: CHO2R

Reactions
  C22963 + H2O <=> C22964 + Unsaturated fatty acid (R13394, EC 3.1.1.-)
  C22966 + H2O <=> C22967 + Unsaturated fatty acid (R13395, EC 3.1.1.-)

Comment
  Generic compound in reaction hierarchy
  R = unsaturated chain

Cross-references
  PubChem: 503268972
